Non enzymatic in Streptococcus pneumoniae R6
Subsystem of Dias2019 - GSM model of S. pneumoniae R6 (BioModels BIOMD0000001090), a genome-scale metabolic model of Streptococcus pneumoniae R6. It holds 1 reaction.

- L-Glutamate 5-semialdehyde ⇌ H2O + (S)-1-Pyrroline-5-carboxylate in the cytoplasmic. L-Glutamate5-semialdehyde<=>(S)-1-Pyrroline-5-carboxylate+H2O, no gene assigned.